Causal activity model. Organism: Mus musculus.

1. DNA-binding transcription activator activity, RNA polymerase II-specific, enabled by Atf4 [PMID 16000305]
   input: Bglap [PMID 16000305]
   occurs in: chromatin [GO_REF:0000036]
   part of: positive regulation of transcription by RNA polymerase II [PMID 16000305]
   indirectly positively regulates (+) step 3 (Bglap structural constituent of bone) [PMID 16000305]
2. DNA-binding transcription activator activity, RNA polymerase II-specific, enabled by Runx2 [PMID 16000305]
   input: Bglap [PMID 16000305]
   occurs in: chromatin [GO_REF:0000036]
   part of: positive regulation of transcription by RNA polymerase II [PMID 16000305]
   directly positively regulates (+) step 3 (Bglap structural constituent of bone) [PMID 16000305]
3. structural constituent of bone, enabled by Bglap [PMID 8684484]
   part of: osteoblast differentiation [GO_REF:0000033]

Gene products: Atf4, Bglap, Runx2

Model: Cooperative interactions between activating transcription factor 4 and Runx2 stimulate osteoblast-specific osteocalcin (Bglap) (mouse)
General: Both Atf4 and Runx2 are required to bind to their respective binding sites (OSE1 and OSE2) on the Bglap promotor for transcription to occur.